chromium hexavalent ion
Gallus gallus, Comparative Toxicogenomics Database, MeSH C074702

Effects on cell and tissue processes:
- chromium hexavalent ion affects glutathione metabolic process, in Liver (PMID 28321998)
- [chromium hexavalent ion affects glutathione metabolic process] which results in decreased abundance of Glutathione, in Liver (PMID 28321998)
- Selenium inhibits the reaction [chromium hexavalent ion affects glutathione metabolic process], in Liver (PMID 28321998)
- Selenium inhibits the reaction [[chromium hexavalent ion affects glutathione metabolic process] which results in decreased abundance of Glutathione], in Liver (PMID 28321998)
- chromium hexavalent ion results in increased lipid oxidation, in Liver (PMID 28321998)
- [chromium hexavalent ion results in increased lipid oxidation] which results in increased abundance of Malondialdehyde, in Liver (PMID 28321998)
- Selenium inhibits the reaction [chromium hexavalent ion results in increased lipid oxidation], in Liver (PMID 28321998)
- Selenium inhibits the reaction [[chromium hexavalent ion results in increased lipid oxidation] which results in increased abundance of Malondialdehyde], in Liver (PMID 28321998)
- chromium hexavalent ion results in increased negative regulation of ATPase-coupled calcium transmembrane transporter activity, in Liver (PMID 28321998)
- Selenium inhibits the reaction [chromium hexavalent ion results in increased negative regulation of ATPase-coupled calcium transmembrane transporter activity], in Liver (PMID 28321998)
- chromium hexavalent ion results in increased negative regulation of superoxide dismutase activity, in Liver (PMID 28321998)
- Selenium inhibits the reaction [chromium hexavalent ion results in increased negative regulation of superoxide dismutase activity], in Liver (PMID 28321998)
- chromium hexavalent ion results in decreased positive regulation of mitochondrial membrane potential, in Liver (PMID 28321998)
- Selenium inhibits the reaction [chromium hexavalent ion results in decreased positive regulation of mitochondrial membrane potential], in Liver (PMID 28321998)
